Target: Pim-2 proto-oncogene, serine/threonine kinase
Class: enzyme
Family: PIM family
Genes: human PIM2; mouse Pim2; rat Pim2

Ligands:
AZD1208 (inhibitor, inhibition; pKi 9.8; human; PMID 24900629)
CX-6258 (inhibitor, inhibition; pIC50 7.6; human; PMID 24900437)
GDC-0339 (inhibitor, inhibition; pKi 10.0; human; PMID 30715878)
LGB321 (inhibitor, inhibition, non-selective; pKi 11.7; human; PMID 24474669)
PIM447 (inhibitor, inhibition; pKi 10.7; human; PMID 26505898)
SGI-1776 (inhibitor, inhibition; pIC50 6.4; human; PMID 22924342)
compound 14k [PMID: 21982499] (inhibitor, inhibition; pIC50 8.2; human; PMID 21982499)
compound 28 [PMID: 30624936] (inhibitor, inhibition; pIC50 7.3; human; PMID 30624936)
dapolsertib (inhibitor, inhibition; human)
nuvisertib (inhibitor, inhibition; pKi 6.6; human; PMID 24953177)
ruboxistaurin (inhibitor, inhibition; pIC50 4.7; human; PMID 18077363)
uzansertib (inhibitor, inhibition; pIC50 7.5; human; PMID 29927999)